Dynamical modeling of syncytial mitotic cycles in Drosophila embryos (CellML model, repository ModelEngineering/ExplorerSB)

Publication: PMID 17667953

This CellML version of the model runs in PCEnv but requires initial conditions and 'switches' in order to reproduce the published results. The set of parameters used to produce figure 3 of the published paper is implemented in this version. The doubling of N and rescaling of other variables at division are not included in this CellML description.
ValidateCellML verifies this model as valid CellML with fully consistent units.
ABSTRACT: Immediately following fertilization, the fruit fly embryo undergoes 13 rapid, synchronous, syncytial nuclear division cycles driven by maternal genes and proteins. During these mitotic cycles, there are barely detectable oscillations in the total level of B-type cyclins. In this paper, we propose a dynamical model for the molecular events underlying these early nuclear division cycles in Drosophila. The model distinguishes nuclear and cytoplasmic compartments of the embryo and permits exploration of a variety of rules for protein transport between the compartments. Numerical simulations reproduce the main features of wild-type mitotic cycles: patterns of protein accumulation and degradation, lengthening of later cycles, and arrest in interphase 14. The model is consistent with mutations that introduce subtle changes in the number of mitotic cycles before interphase arrest. Bifurcation analysis of the differential equations reveals the dependence of mitotic oscillations on cycle number, and how this dependence is altered by mutations. The model can be used to predict the phenotypes of novel mutations and effective ranges of the unmeasured rate constants and transport coefficients in the proposed mechanism.
The complete original paper reference is cited below:
Dynamical modeling of syncytial mitotic cycles in Drosophila embryos, Laurence Calzone, Denis Thieffry, John J Tyson, Bela Novak, 2007, Molecular Systems Biology , 3, 131. PubMed ID: 17667953

Component MPF_n
  values: MPF_n = 0
  d(MPF_n)/dtime = k_in * MPF_c - k_out * MPF_n - (k_dn_ + k_dn__ * FZY) * MPF_n - (k_wee_ + k_wee__ * Wee1_n) * MPF_n + (k_stg_ + k_stg__ * StgP_n) * preMPF_n
Component preMPF_n
  values: preMPF_n = 0
  d(preMPF_n)/dtime = k_in * preMPF_c - k_out * preMPF_n - (k_dn_ + k_dn__ * FZY) * preMPF_n + (k_wee_ + k_wee__ * Wee1_n) * MPF_n - (k_stg_ + k_stg__ * StgP_n) * preMPF_n
Component MPF_c
  values: MPF_c = 1
  d(MPF_c)/dtime = k_sc - epsilon * N * (k_in * MPF_c - k_out * MPF_n) / (1 - N * epsilon) - k_dc_ * MPF_c + (k_stg_ + k_stg__ * StgP_c) * preMPF_c - (k_wee_ + k_wee__ * Wee1_c) * MPF_c
Component preMPF_c
  values: preMPF_c = 0
  d(preMPF_c)/dtime = (-epsilon) * N * (k_in * preMPF_c - k_out * preMPF_n) / (1 - N * epsilon) - k_dc_ * preMPF_c - (k_stg_ + k_stg__ * StgP_c) * preMPF_c + (k_wee_ + k_wee__ * Wee1_c) * MPF_c
Component IE
  values: IE = 0
  d(IE)/dtime = k_aie * (1 - IE) * MPF_n / (j_aie + 1 - IE) - k_iie * IE / (j_iie + IE)
Component FZY
  values: FZY = 0
  d(FZY)/dtime = k_afz * IE * (1 - FZY) / (j_afz + 1 - FZY) - k_ifz * FZY / (j_ifz + FZY)
Component Stg_m
  values: Stg_m = 1
  d(Stg_m)/dtime = (-(k_dm_ / (j_m + Stg_m) + k_dm__ * Xp)) * Stg_m
Component Xm
  values: Xm = 0
  d(Xm)/dtime = k_sxm * N
Component Xp
  values: Xp = 0
  d(Xp)/dtime = k_sxp * Xm
Component StgP_n
  values: StgP_n = 0
  d(StgP_n)/dtime = k_ins * StgP_c - k_outs * StgP_n + (k_astg_ + k_astg__ * MPF_n) * Stg_n / (j_astg + Stg_n) - k_istg * StgP_n / (j_istg + StgP_n) - k_dstg * StgP_n
Component Stg_n
  values: Stg_n = 0
  d(Stg_n)/dtime = k_ins * Stg_c - k_outs * Stg_n - (k_astg_ + k_astg__ * MPF_n) * Stg_n / (j_astg + Stg_n) + k_istg * StgP_n / (j_istg + StgP_n) - k_dstg * Stg_n
Component StgP_c
  values: StgP_c = 0
  d(StgP_c)/dtime = (-k_dstg) * StgP_c - epsilon * N * (k_ins * StgP_c - k_outs * StgP_n) / (1 - N * epsilon) + (k_astg_ + k_astg__ * MPF_c) * Stg_c / (j_astg + Stg_c) - k_istg * StgP_c / (j_istg + StgP_c)
Component Stg_c
  values: Stg_c = 1
  d(Stg_c)/dtime = k_sstg * Stg_m - k_dstg * Stg_c - epsilon * N * (k_ins * Stg_c - k_outs * Stg_n) / (1 - N * epsilon) - (k_astg_ + k_astg__ * MPF_c) * Stg_c / (j_astg + Stg_c) + k_istg * StgP_c / (j_istg + StgP_c)
Component Wee1_n
  values: Wee1_n = 0
  d(Wee1_n)/dtime = k_inw * Wee1_c - k_outw * Wee1_n + k_awee * Wee1P_n / (j_awee + Wee1P_n) - (k_iwee_ + k_iwee__ * MPF_n) * Wee1_n / (j_iwee + Wee1_n)
Component Wee1_c
  values: Wee1_c = 0
  d(Wee1_c)/dtime = (-(k_inw * Wee1_c - k_outw * Wee1_n)) * N * epsilon / (1 - N * epsilon) + k_awee * Wee1P_c / (j_awee + Wee1P_c) - (k_iwee_ + k_iwee__ * MPF_c) * Wee1_c / (j_iwee + Wee1_c)
Component Wee1P_n
  values: Wee1P_n = 0
  d(Wee1P_n)/dtime = k_inw * Wee1P_c - k_outw * Wee1P_n - k_awee * Wee1P_n / (j_awee + Wee1P_n) + (k_iwee_ + k_iwee__ * MPF_n) * Wee1_n / (j_iwee + Wee1_n)
Component Wee1P_c
  values: Wee1_T = 0.8
  Wee1P_c = (Wee1_T - N * epsilon * (Wee1_n + Wee1P_n)) / (1 - N * epsilon) - Wee1_c
Component N
  values: N = 1
  d(N)/dtime = 0
Component CycB_T
  CycB_T = (1 - N * epsilon) * (MPF_c + preMPF_c) + N * epsilon * (MPF_n + preMPF_n)
Component Stg_T
  Stg_T = (1 - N * epsilon) * (Stg_c + StgP_c) + N * epsilon * (Stg_n + StgP_n)
Component StgP_T
  StgP_T = (1 - N * epsilon) * StgP_c + N * epsilon * StgP_n
Component parameters
  values: k_sc = 0.01 first order rate constant, k_dc_ = 0.01 first order rate constant, k_dn_ = 0.01 first order rate constant, k_dn__ = 1.5 first order rate constant, k_afz = 1 first order rate constant, k_ifz = 0.2 first order rate constant, k_aie = 1 first order rate constant, k_iie = 0.4 first order rate constant, k_wee_ = 0.005 first order rate constant, k_wee__ = 1 first order rate constant, k_awee = 0.3 first order rate constant, k_iwee_ = 0.01 first order rate constant, k_iwee__ = 1 first order rate constant, k_stg_ = 0.2 first order rate constant, k_stg__ = 2 first order rate constant, k_astg_ = 0 first order rate constant, k_astg__ = 1 first order rate constant, k_istg = 0.3 first order rate constant, k_sstg = 0.02 first order rate constant, k_dstg = 0.015 first order rate constant, k_dm_ = 0.002 first order rate constant, k_dm__ = 0.2 first order rate constant, k_sxm = 0.0005 first order rate constant, k_sxp = 0.001 first order rate constant, k_ez = 0.5 first order rate constant, k_outs = 0.02 first order rate constant, k_outw = 0.01 first order rate constant, k_ins = 0.08 first order rate constant, k_inw = 0.04 first order rate constant, k_in = 0.15 first order rate constant, k_out = 0 first order rate constant, j_afz = 0.01, j_ifz = 0.01, j_aie = 0.01, j_iie = 0.01, j_awee = 0.05, j_iwee = 0.05, j_astg = 0.05, j_istg = 0.05, j_m = 0.05, epsilon = 7e-05